MNXR163942: reaction in the MetaNetX namespace

Reaction: a carboxyadenylated [TtuB sulfur-carrier protein] (MNXM1089697) + diphosphate (MNXM11) = a TtuB sulfur-carrier protein (MNXM1089852) + ATP (MNXM3)
Not balanced or not checked.
Compounds:
- a carboxyadenylated [TtuB sulfur-carrier protein] (MNXM1089697; metacycM:Carboxyadenylated-TtuB), C14H18N7O9P*, charge -1, SMILES [*]NCC(=O)NCC(=O)OP(=O)([O-])OC[C@H]1O[C@@H](N2C=NC3=C2N=CN=C3N)[C@H](O)[C@@H]1O
- diphosphate (MNXM11; chebi:33019), HO7P2, charge -3, SMILES [H]OP(=O)([O-])OP(=O)([O-])[O-]
- a TtuB sulfur-carrier protein (MNXM1089852; metacycM:TtuB-Sulfur-carrier-proteins), C4H6N2O3*, charge -1, SMILES [*]NCC(=O)NCC(=O)[O-]
- ATP (MNXM3; chebi:30616), C10H12N5O13P3, charge -4, SMILES NC1=NC=NC2=C1N=CN2[C@@H]1O[C@H](COP(=O)([O-])OP(=O)([O-])OP(=O)([O-])[O-])[C@@H](O)[C@H]1O
EC numbers: 2.7.7.M15

The same reaction in each source database:
- MetaCyc RXN-18455: a TtuB sulfur-carrier protein + ATP + H+ => a carboxyadenylated [TtuB sulfur-carrier protein] + diphosphate
